GEMIN4
Type: protein
Organism: Homo sapiens
Identifier: P57678
Protein name: Gem-associated protein 4

Curated causal relations that act on it:
FUS (RNA-binding protein FUS) up-regulates the activity of GEMIN4 by relocalization.
  Evidence (PMID 23022481; Homo sapiens, HeLa cell): Here, we report that FUS associates with the SMN complex, mediated by U1 snRNP and by direct interactions between FUS and SMN. The FUS IP and pulldown revealed that FUS also associates with components of the SMN complex, including SMN and Gemins 4 and 6  Remarkably, the number of SMN-stained nuclear bodies was dramatically reduced in the FUS knockdown cells